EC 3.2.2.27: uracil-DNA glycosylase (BRENDA) (part 3 of 6)

Priet, S.; Gros, N.; Navarro, J.-M.; Boretto, J.I.; Canard, B.; Querat, G.; Sire, J. HIV-1-associated uracil DNA glycosylase activity controls dUTP misincorporation in viral DNA and is essential to the HIV-1 life cycle (2005), Mol. Cell, 17, 479-490.
Organisms: Homo sapiens
Protein: CCNO (P22674) (UNG2)
Natural substrates and products: uracil DNA glycosylase acts in removing uracil from the sugar backbone of DNA, leaving abasic sites and initiating the uracil base-excision-repair pathway, BER. The human UNG2 enzyme, but not UNG1, is packaged and incorporated into HIV-1 virions via specific interaction with the integrase domain of the Gag-Pol precursor, the virally Vpr protein might also able to mediate the incorporation of UNG2, packaged UNG2 can process uracil from DNA, indicating that HIV-1 has the ability to control dUTP misincorporation in viral DNA, the enzyme is essential to the HIV-1 life cycle. HIV-1 RT and UNG2 recombinant proteins can process uracil from primer-template substrate, molecular mechanism
Inhibitors (-): Ugi peptide
Source tissue: HeLa-MAGI-CCR5 cell; macrophage
Variants: depletion of UNG2 in macrophages by siRNA, HIV-1 virus fails to replicate in UNG2-depleted macrophages, UNG1 cannot compensate. Depletion of UNG2 in producer MAGI-CCR5 cells generates noninfectious virus, overview. Restoration of viral infectivity of UNG2-deficient virus by transfection of dUTPase-expressing vector in UNG2-depleted producer cells; Q152L/D154E (a siRNA-insensitive, inactive UNG2 mutant, overexpression in UNG2-depleted MAGI-CCR5 producer cells fails to restore viral infectivity); W231A/F234G (site-directed mutagenesis, the mutation impairs the association of UNG2 with viral protein Vpr UNG2-depleted MAGI-CCR5 producer cells and viral infectivity)
Names used: UNG2; uracil DNA glycosylase

Wibley J.E.; Waters T.R.; Haushalter K.; Verdine G.L.; Pearl L.H. Structure and specificity of the vertebrate anti-mutator uracil-DNA glycosylase SMUG1 (2003), Mol. Cell, 11, 1647-59.
Organisms: Mus musculus
Protein: Smug1 (Q6P5C5)
Natural substrates and products: SMUG1 is specialized for antimutational uracil excision in mammalian cells. Ung knockout mice display no increase in mutation frequency due to the second UDG activity, SMUG1; uracil-mismatched single-stranded DNA + H2O -> uracil + single-stranded DNA with abasic site
Substrates and products: SMUG1 also excises the oxidation-damage product 5-hydroxymethyluracil, but like UNG is inactive against thymine, i.e. 5-methyluracil, displacement/replacement mechanism allowing SMUG1 to exclude thymine from its active site while accepting 5-hydroxymethyluracil, overview
Variants: Ung knockout mice display no increase in mutation frequency due to the second UDG activity, SMUG1
Names used: SMUG1

Pearl, J.H. Structure and function in the uracil-DNA glycosylase superfamily (2000), Mutat. Res., 460, 165-181.
Organisms: Escherichia coli, Homo sapiens, Human alphaherpesvirus 1
Protein: UL2 (P10186) [Human alphaherpesvirus 1]
Natural substrates and products: family-1 enzymes are active against uracil in ssDNA and dsDNA, and recognise uracil explicitly in an extrahelical conformation via a combination of protein and bound-water interactions. Extrahelical recognition requires an efficient process of substrate location by base-sampling probably by hopping or gliding along the DNA. Family-2 enzymes are mismatch specific and explicitly recognise the widowed guanine on the complementary strand rather than the extrahelical scissile pyrimidine. Although structures are not yet available for family-3/SMUG and family-4 enzymes, sequence analysis suggests similar overall folds, and identifies common active site motifs but with a surprising lack of conservation of catalytic residues between members of the super-family [Escherichia coli, Homo sapiens, Human alphaherpesvirus 1]; uracil-mismatched double-stranded DNA + H2O -> uracil + double-stranded DNA with abasic site (the enzyme initiates repair of uracil-DNA is achieved in a base-excision pathway) [Escherichia coli, Homo sapiens, Human alphaherpesvirus 1]
Substrates and products: uracil-mismatched double-stranded DNA + H2O -> uracil + double-stranded DNA with abasic site (substrate recognition by family-1 UDG, modelling, detailed overview) [Human alphaherpesvirus 1]; uracil-mismatched double-stranded DNA + H2O -> uracil + double-stranded DNA with abasic site (substrate recognition by family-1 UDG, no activity against G-T mismatches or any of a range of other possible substrates, modelling, detailed overview) [Homo sapiens]; uracil-mismatched double-stranded DNA + H2O -> uracil + double-stranded DNA with abasic site (the enzyme hydrolyses the N-glycosidic bond connecting the base to the deoxyribose sugar of the DNA backbone, releasing free uracil base and DNA containing an abasic site, as its products, substrate recognition by family-1 UDG, modelling, detailed overview) [Escherichia coli]; uracil-mismatched single-stranded DNA + H2O -> uracil + single-stranded DNA with abasic site (SMUG1 is specific for ssDNA substrates, substrate recognition by family-3 SMUG, modelling, detailed overview) [Homo sapiens]
Subunits: primary and secondary structure, and structural studies of ligand complexes, overview [Escherichia coli, Homo sapiens, Human alphaherpesvirus 1]
Names used: single-strand-selective mono-functional uracil-DNA glycosylase [Homo sapiens]; SMUG1 [Homo sapiens]; UDG [Escherichia coli, Homo sapiens, Human alphaherpesvirus 1]; uracil-DNA glycosylase [Escherichia coli, Homo sapiens, Human alphaherpesvirus 1]

Nakamura, N.; Morinaga, H.; Kikuchi, M.; Yonekura, S.-I.; Ishii1, N.; Yamamoto, K.; Yonei S.; Zhang, Q.-M. Cloning and characterization of uracil-DNA glycosylase and the biological consequences of the loss of its function in the nematode Caenorhabditis elegans (2008), Mutagenesis, 23, 407-413.
Organisms: Caenorhabditis elegans, Caenorhabditis elegans Bristol N2
Natural substrates and products: uracil-mismatched double-stranded DNA + H2O -> uracil + double-stranded DNA with abasic site [Caenorhabditis elegans, Caenorhabditis elegans Bristol N2]; uracil-mismatched single-stranded DNA + H2O -> uracil + single-stranded DNA with abasic site [Caenorhabditis elegans, Caenorhabditis elegans Bristol N2]
Substrates and products: UNG-1 removes uracil from both U-G and U-A base pairs in DNA. It also removes uracil from single-stranded oligonucleotide substrate less efficiently than double-stranded oligonucleotide. The active site A is present between residues 116-137, active site B at residues 247-253. Aromatic residues Tyr125, Phe136 and His247 are involved in the stacking interaction with uracil [Caenorhabditis elegans, Caenorhabditis elegans Bristol N2]
Inhibitors (-): Bacillus subtilis Ung inhibitor [Caenorhabditis elegans]
Variants: a Ung-1 defective mutant strain TM2862 shows no uracil excision activity, but the mutation in the ung-1 gene does not affect development, fertility and lifespan in Caenorhanditis elegans, suggesting the existence of backup enzyme [Caenorhabditis elegans]
Subunits: x * 32000, about, sequence calculation [Caenorhabditis elegans]
Molecular weight: 32000 Da (x * 32000, about, sequence calculation) [Caenorhabditis elegans]
pH optimum: 8 (assay at) [Caenorhabditis elegans]
Temperature optimum: 26 °C (assay at) [Caenorhabditis elegans]
Cloning: gene ung-1, DNA and amino acid sequence determination and analysis, expression in Escherichia coli strain BL21 [Caenorhabditis elegans]
Purification: recombinant Ung-1 from Escherichia coli strain BL21 [Caenorhabditis elegans]
Names used: UNG-1 belongs to the UNG family 1 [Caenorhabditis elegans]; UNG-1 [Caenorhabditis elegans]

Parikh, S.S.; Putnam, C.D.; Tainer, J.A. Lessons learned from structural results on uracil-DNA glycosylase (2000), Mutat. Res., 460, 183-199.
Organisms: Homo sapiens
Reaction and mechanism: Hydrolyses single-stranded DNA or mismatched double-stranded DNA and polynucleotides, releasing free uracil (the UDG active center contorts the uracil and deoxyribose while the phosphates 5' and 3' of the uridine are anchored by interactions with a proline-rich loop and a glycine-serine loop, UDG catalytic mechanism with channeling of DNA repair intermediates, overview)
Natural substrates and products: UDG initiates DNA base excision repair, BER, by hydrolyzing the uracil base from the deoxyribose. BER repairs a wide range of base lesions through the use of many different DNA glycosylases specific for distinct types of DNA damage, UDG activity is cell-cycle dependent and generally higher in proliferating cells than in non-cycling cells, overview
Substrates and products: uracil-mismatched double-stranded DNA + H2O -> uracil + double-stranded DNA with abasic site (uracil detection and nucleotide flipping by UDG, pinchpushpull uracil detection mechanism, DNA binding structure, modelling, overview. The UDG shows preference for U-G mispairs compaired to U-A mispairs)
Activators (+): UDG activity enhancement by AP endonuclease, mechanism, overview
Inhibitors (-): Ugi (UDG inhibitor protein from Bacillus subtilis)
Crystal structure: UDG alone and bound to uncleaved substrate and product, X-ray diffraction structure determination and analysis, molecular modelling
Names used: UDG

Sandigursky, M.; Faje, A.; Franklin, W.A. Characterization of the full length uracil-DNA glycosylase in the extreme thermophile Thermotoga maritima (2001), Mutat. Res., 485, 187-195.
Organisms: Thermotoga maritima
Protein: gene tmudg
Substrates and products: the enzyme initiates base excision repair, BER, using a closed circular DNA substrate containing a unique U-G base pair
Inhibitors (-): weak product inhibition of TMUDG by uracil
Source tissue: optimal growth temperature of the organism is 80-90°C
Subunits: x * 20578, sequence calculation
Molecular weight: 20578 Da (x * 20578, sequence calculation)
pH optimum: 7.5 (assay at)
Temperature optimum: 75 °C (the enzyme has an optimal activity temperature below the growth temperature of the organism of 80-90°C)
Temperature range: 70-85 °C
Thermal stability: heat inactivation kinetics of the truncated and full length TMUDG, overview; 70-75 °C (highly stable); 75 °C (purified recombinant enzyme, 2.5 h, completely stable); 85 °C (purified recombinant enzyme, after 15 min completely stable, after 30 min loss of 80% of activity)
Cloning: gene tmudg, expression of His-tagged TMUDG in Escherichia coli strain BW310(DE3), TMUDG can substitute for the endogenous enzyme in Escherichia coli
Purification: recombinant His-tagged TMUDG from Escherichia coli strain BW310(DE3) by nickel affinity and ion exchange chromatography, tag cleavage by thrombin
Names used: TMUDG

Bellamy, S.R.; Baldwin, G.S. A kinetic analysis of substrate recognition by uracil-DNA glycosylase from Herpes simplex virus type I (2001), Nucleic Acids Res., 29, 3857-3863.
Organisms: Human alphaherpesvirus 1, Human alphaherpesvirus 1 HSV-1
Protein: HSV-1 [Human alphaherpesvirus 1, Human alphaherpesvirus 1 HSV-1]
Reaction and mechanism: Hydrolyses single-stranded DNA or mismatched double-stranded DNA and polynucleotides, releasing free uracil (the active site catalytic residue is Asp88) [Human alphaherpesvirus 1]
Substrates and products: UDG is responsible for the removal of uracil from DNA with U-A or U-G mismatch, UDG is active on single- or double-stranded DNA, the damage recognition step in the HSV-1 UDG reaction pathway is modulated by local DNA sequences, substrate specificity with several oligonucleotide substrate possessing U-A or U-G mispairs, overview [Human alphaherpesvirus 1, Human alphaherpesvirus 1 HSV-1]; uracil-mismatched double-stranded DNA + H2O -> uracil + double-stranded DNA with abasic site [Human alphaherpesvirus 1, Human alphaherpesvirus 1 HSV-1]; uracil-mismatched single-stranded DNA + H2O -> uracil + single-stranded DNA with abasic site [Human alphaherpesvirus 1, Human alphaherpesvirus 1 HSV-1]
KM: steady-state kinetics with several oligonucleitide substrate possessing U-A or U-G mispairs, overview [Human alphaherpesvirus 1]
Variants: D88N (site-directed mutagenesis of the active site Asp88, catalytically inactive mutant, analysis of substrate binding , overview) [Human alphaherpesvirus 1]
pH optimum: 8 (assay at) [Human alphaherpesvirus 1]
Temperature optimum: 25 °C (assay at) [Human alphaherpesvirus 1]
Cloning: overexpression in Escherichia coli strain BL834 [Human alphaherpesvirus 1]
Purification: recombinant enzyme from Escherichia coli strain BL834 by two steps of ion exchange chromatography [Human alphaherpesvirus 1]
Names used: UDG [Human alphaherpesvirus 1]

Hardeland, U.; Bentele, M.; Jiricny, J.; Schaer, P. The versatile thymine DNA-glycosylase: a comparative characterization of the human, Drosophila and fission yeast orthologs (2003), Nucleic Acids Res., 31, 2261-2271.
Organisms: Drosophila melanogaster, Schizosaccharomyces pombe
Protein: Tdg (Q9V4D8) [Drosophila melanogaster]; thp1 (O59825) [Schizosaccharomyces pombe]
Natural substrates and products: 3,N4-ethenocytosine-mismatched double-stranded DNA + H2O -> 3,N4-ethenocytosine + double-stranded DNA with abasic site [Schizosaccharomyces pombe, Drosophila melanogaster]; 5-fluorouracil-mismatched double-stranded DNA + H2O -> 5-fluorouracil + double-stranded DNA with abasic site [Schizosaccharomyces pombe, Drosophila melanogaster]; 5-methylcytosine-mismatched double-stranded DNA + H2O -> 5-methylcytosine + double-stranded DNA with abasic site [Drosophila melanogaster]; 5-methylcytosine and thymine derivatives are processed with an appreciable efficiency only by the human and the Drosophila enzymes [Drosophila melanogaster]; thymine-mismatched double-stranded DNA + H2O -> thymine + double-stranded DNA with abasic site [Drosophila melanogaster]; uracil-mismatched double-stranded DNA + H2O -> uracil + double-stranded DNA with abasic site [Schizosaccharomyces pombe, Drosophila melanogaster]
Substrates and products: the enzyme shows a broad and species-specific substrate spectrum, substrate binding structure, overview. The common most efficiently processed substrates of all are uracil and 3,N4-ethenocytosine opposite guanine and 5-fluorouracil in any double-stranded DNA context, the enzyme is able to hydrolyze a non-damaged 5'-methylcytosine opposite G, and the double strand and mismatch dependency of the enzymes varies with the substrate [Drosophila melanogaster]; the enzyme shows a broad and species-specific substrate spectrum, substrate binding structure, overview. The common most efficiently processed substrates of all are uracil and 3,N4-ethenocytosine opposite guanine and 5-fluorouracil in any double-stranded DNA context, the enzyme is able to hydrolyze a non-damaged 5'-methylcytosine opposite G, and the double strand and mismatch dependency of the enzymes varies with the substrate, G-T mismatch is no substrate for Thp1p. Thp1p shows little preference for mismatched substrate and processes uracil opposite A or in an ssDNA context with remarkable efficiency, overview [Schizosaccharomyces pombe]; thymine-mismatched double-stranded DNA + H2O -> thymine + double-stranded DNA with abasic site (G-T mismatch is only a poor substrate for Thd1p) [Drosophila melanogaster]
Specific activity: glycosylase activity of the recombinant enzyme, differential G-T processing, overview [Schizosaccharomyces pombe, Drosophila melanogaster]
Variants: construction of a His-tagged truncated Thd1p variant comprising residues 650M-1063N from Escherichia coli strain BL21 (DE3) [Drosophila melanogaster]
Subunits: x * 37000, recombinant enzyme, SDS-PAGE [Schizosaccharomyces pombe]; x * 60000, recombinant enzyme, SDS-PAGE [Drosophila melanogaster]
Molecular weight: 37000 Da (x * 37000, recombinant enzyme, SDS-PAGE) [Schizosaccharomyces pombe]; 60000 Da (x * 60000, recombinant enzyme, SDS-PAGE) [Drosophila melanogaster]
Cloning: gene Thd1, phylogenetic analysis, functional expression of a His-tagged truncated variant comprising residues 650M-1063N in Escherichia coli strain BL21 (DE3) [Drosophila melanogaster]; phylogenetic analysis, functional expression of Thp1p in Escherichia coli strain BL21 (DE3) [Schizosaccharomyces pombe]
Purification: recombinant Thp1p from Escherichia coli strain BL21 (DE3) [Schizosaccharomyces pombe]
Names used: Thd1p [Drosophila melanogaster]; Thp1p [Schizosaccharomyces pombe]

Scaramozzino, N.; Sanz, G.; Crance, J.M.; Saparbae, M.; Drillien, R.; Laval, J.; Kavli, B.; Garin, D. Characterisation of the substrate specificity of homogeneous vaccinia virus uracil-DNA glycosylase (2003), Nucleic Acids Res., 31, 4950-4957.
Organisms: Vaccinia virus
Natural substrates and products: uracil-mismatched double-stranded DNA + H2O -> uracil + double-stranded DNA with abasic site (the DNA repair protein uracil-DNA glycosylase is one of the viral enzymes important for poxvirus pathogenesis, it is part of the base excision repair pathway, BER)
Substrates and products: uracil-mismatched double-stranded DNA + H2O -> uracil + double-stranded DNA with abasic site (UNG excises uracil from DNA, preferentially when it is opposite to cytosine)
Inhibitors (-): MgCl2 (strong inhibition at 7.5 mM); no inhibition by uracil-DNA glycosylase inhibitor, UGI, from Bacillus subtilis bacteriophages PBS1 and PBS2
pH optimum: 8 (assay at)
Temperature optimum: 37 °C (assay at)
Cloning: expression of the His-tagged viral enzyme in the UNG-deficient Escherichia coli K12 strain MS1021
Purification: recombinant His-tagged viral enzyme from UNG-deficient Escherichia coli K12 strain MS1021 by nickel affinity, hydropohobic interaction, and anion exchange chromatography
Application: drug development (inhibitor design and development, inhibition of UNG could be a rational strategy for the treatment of infections with poxviruses)
Names used: UNG

Matsubara, M.; Tanaka, T.; Terato, H.; Ohmae, E.; Izumi, S.; Katayanagi, K.; Ide, H. Mutational analysis of the damage-recognition and catalytic mechanism of human SMUG1 DNA glycosylase (2004), Nucleic Acids Res., 32, 5291-5302.
Organisms: Homo sapiens
Protein: SMUG1 (Q53HV7)
Natural substrates and products: 5-formyluracil-mismatched double-stranded DNA + H2O -> 5-formyluracil + double-stranded DNA with abasic site; 5-hydroxymethyluracil-mismatched double-stranded DNA + H2O -> 5-hydroxymethyluracil + double-stranded DNA with abasic site; 5-hydroxyuracil-mismatched double-stranded DNA + H2O -> 5-hydroxyuracil + double-stranded DNA with abasic site; uracil-mismatched double-stranded DNA + H2O -> uracil + double-stranded DNA with abasic site
Substrates and products: substrate specificity, the enzyme is not active with other oxidized pyrimidines such as 5-hydroxycytosine, 5-formylcytosine and thymine glycol, and intact pyrimidines such as thymine and cytosine. Mutational analysis of the catalytic and damage-recognition mechanism of hSMUG1, overview; uracil-mismatched double-stranded DNA with U-G mismatch + H2O -> uracil + double-stranded DNA with abasic site
KM: kinetics of mutant enzymes, overview; 0.0000022 mM for uracil-mismatched double-stranded DNA with U-G mismatch (pH 7.5, 37°C, wild-type enzyme)
kcat: 0.014 s-1 for uracil-mismatched double-stranded DNA with U-G mismatch (pH 7.5, 37°C, wild-type enzyme)
Variants: F98H (site-directed mutagenesis, the mutant shows reduced activity with uracil, 5-hydroxyuracil, 5-hydroxymethyluracil, and 5-formyluracil compared to the wild-type enzyme); F98L (site-directed mutagenesis, the mutant shows reduced activity with uracil, 5-hydroxyuracil, 5-hydroxymethyluracil, and 5-formyluracil compared to the wild-type enzyme); G87A (site-directed mutagenesis, the mutant shows reduced activity with uracil, 5-hydroxyuracil, 5-hydroxymethyluracil, and 5-formyluracil compared to the wild-type enzyme); H239L (site-directed mutagenesis, the mutant shows reduced activity with uracil, 5-hydroxyuracil, 5-hydroxymethyluracil, and 5-formyluracil compared to the wild-type enzyme); H239N (site-directed mutagenesis, the mutant shows reduced activity with uracil, 5-hydroxyuracil, 5-hydroxymethyluracil, and 5-formyluracil compared to the wild-type enzyme); N163D (site-directed mutagenesis, the mutant shows reduced activity with uracil, 5-hydroxyuracil, 5-hydroxymethyluracil, and 5-formyluracil compared to the wild-type enzyme); N85A (site-directed mutagenesis, the mutant shows reduced activity with uracil, 5-hydroxyuracil, 5-hydroxymethyluracil, and 5-formyluracil compared to the wild-type enzyme)
Subunits: three-dimensional structure and molecular modelling
pH optimum: 7.5 (assay at)
Temperature optimum: 37 °C (assay at)
Cloning: expression of wild-type and mutant enzymes in Escherichia coli strain BL21(DE3)
Purification: recombinant wild-type and mutant enzymes from Escherichia coli strain Bl21(DE3)
Names used: single-strand selective monofunctional uracil-DNA glycosylase; SMUG1

Porecha, R.H.; Stivers, J.T. Uracil DNA glycosylase uses DNA hopping and short-range sliding to trap extrahelical uracils (2008), Proc. Natl. Acad. Sci. USA, 105, 10791-10796.
Organisms: Escherichia coli
Natural substrates and products: uracil-mismatched double-stranded DNA + H2O -> uracil + double-stranded DNA with abasic site
Substrates and products: UNG removes uracil from DNA, substrate recognition and catalytic reaction mechanism, short-range sliding is vital for extrahelical uracil trapping, intramolecular transfer mechanisms of the enzyme, detailed overview
KM: kinetics
pH optimum: 7.5 (assay at)
Temperature optimum: 37 °C (assay at)
Names used: UNG; uracil DNA glycosylase

Liu, X.; Liu, J. Cloning, expression, and characterization of uracil-DNA glycosylase of Chlamydia pneumoniae in Escherichia coli (2004), Protein Expr. Purif., 35, 46-53.
Organisms: Chlamydia pneumoniae, Chlamydia pneumoniae AR39
Protein: ung (Q9Z7D3) [Chlamydia pneumoniae, Chlamydia pneumoniae AR39]
Substrates and products: uracil-mismatched double-stranded DNA + H2O -> uracil + double-stranded DNA with abasic site (duplex DNA with A/U mismatch, substrate specificity, the base opposite to uracil in double strand DNAs affects uracil removal efficiencies in descending order U/-, U/T, U/C, U/G, U/A. Free uracil and abasic sites inhibit the reaction. Amino acids D77, H200, and A205 are important for the catalytic activity of UDG) [Chlamydia pneumoniae, Chlamydia pneumoniae AR39]; uracil-mismatched double-stranded DNA with A-U mismatch + H2O -> uracil + double-stranded DNA with abasic site [Chlamydia pneumoniae, Chlamydia pneumoniae AR39]
Inhibitors (-): free uracil and abasic sites inhibit the enzyme reaction [Chlamydia pneumoniae]
KM: 0.0052 mM for uracil-mismatched double-stranded DNA (pH 8.0, 37°C, recombinant wild-type enzyme) [Chlamydia pneumoniae]; 0.009 mM for uracil-mismatched double-stranded DNA (pH 8.0, 37°C, recombinant mutant A205S) [Chlamydia pneumoniae]; 0.148 mM for uracil-mismatched double-stranded DNA (pH 8.0, 37°C, recombinant mutant H200Q) [Chlamydia pneumoniae]; 0.256 mM for uracil-mismatched double-stranded DNA (pH 8.0, 37°C, recombinant mutant D77N) [Chlamydia pneumoniae]
kcat: 0.042 s-1 for uracil-mismatched double-stranded DNA (pH 8.0, 37°C, recombinant mutant D77N) [Chlamydia pneumoniae]; 0.053 s-1 for uracil-mismatched double-stranded DNA (pH 8.0, 37°C, recombinant mutant H200Q) [Chlamydia pneumoniae]; 0.73 s-1 for uracil-mismatched double-stranded DNA (pH 8.0, 37°C, recombinant mutant A205S) [Chlamydia pneumoniae]; 5.9 s-1 for uracil-mismatched double-stranded DNA with A-U mismatch + (pH 8.0, 37°C, recombinant wild-type enzyme) [Chlamydia pneumoniae]
Specific activity: purified recombinant enzyme [Chlamydia pneumoniae]
Variants: A205S (site-directed mutagenesis, the mutant shows reduced activity compared to the wild-type enzyme) [Chlamydia pneumoniae]; D77N (site-directed mutagenesis, the mutant shows highly reduced activity compared to the wild-type enzyme) [Chlamydia pneumoniae]; H200Q (site-directed mutagenesis, the mutant shows highly reduced activity compared to the wild-type enzyme) [Chlamydia pneumoniae]
pH optimum: 8 [Chlamydia pneumoniae]
Temperature optimum: 37 °C [Chlamydia pneumoniae]
Cloning: expression of His-tagged wild-type and mutant UDGs in Escherichia coli strain BL21(DE3) [Chlamydia pneumoniae]
Purification: recombinant His-tagged wild-type and mutant UDGs from Escherichia coli strain BL21 (DE3) by nickel affinity and anion exchange chromatography [Chlamydia pneumoniae]
Names used: the enzyme is a member of the UDG family I [Chlamydia pneumoniae]; UDG [Chlamydia pneumoniae]

Xiao, G.; Tordova, M.; Jagadeesh, J.; Drohat, A.C.; Stivers, J.T.; Gilliland, G.L. Crystal structure of Escherichia coli uracil DNA glycosylase and its complexes with uracil and glycerol: structure and glycosylase mechanism revisited (1999), Proteins, 35, 13-24.
Organisms: Escherichia coli, Escherichia coli B / ATCC 11303
Reaction and mechanism: Hydrolyses single-stranded DNA or mismatched double-stranded DNA and polynucleotides, releasing free uracil (active site structure and catalytic mechanism, overview) [Escherichia coli]
Substrates and products: uracil-mismatched double-stranded DNA + H2O -> uracil + double-stranded DNA with abasic site (substrate specificity, overview) [Escherichia coli, Escherichia coli B / ATCC 11303]
KM: steady-state kinetics of wild-type and mutant enzymes [Escherichia coli]
Variants: D64N (site-directed mutagenesis, the mutant shows altered kinetics compared to the wild-type enzyme) [Escherichia coli]; H187Q (site-directed mutagenesis, the mutant shows altered kinetics compared to the wild-type enzyme) [Escherichia coli]
Subunits: structure comparison to the human and Herpes simplex virus enzymes, overview [Escherichia coli]
pH optimum: 8 (assay at) [Escherichia coli]
pH range: 5.3-10.4 [Escherichia coli]
Temperature optimum: 25 °C (assay at) [Escherichia coli]
Crystal structure: strain B UDG free or in complex with uracil or glycerol, X-ray diffraction structure determination and analysis at 1.60, 1.50, and 1.43 A resolution, respectively [Escherichia coli]
Cloning: expression of wild-type and mutant enzymes in Escherichia coli strain BL21(DE3) [Escherichia coli]

Raeder, I.L.; Moe, E.; Willassen, N.P.; Smalas, A.O.; Leiros, I. Structure of uracil-DNA N-glycosylase (UNG) from Vibrio cholerae: mapping temperature adaptation through structural and mutational analysis (2010), Acta Crystallogr. Sect. F, 66, 130-136.
Organisms: Aliivibrio salmonicida, Vibrio cholerae
Protein: ung (Q9KPK8) [Vibrio cholerae]
Substrates and products: dUMP DNA + H2O -> dUMP + DNA [Vibrio cholerae, Aliivibrio salmonicida]
KM: 0.0004 mM for dUMP DNA (pH 7.5, recombinant wild-type enzyme) [Aliivibrio salmonicida]; 0.0011 mM for dUMP DNA (pH 7.5, recombinant mutant V90R) [Vibrio cholerae]; 0.0018 mM for dUMP DNA (pH 7.5, recombinant mutant H194R) [Vibrio cholerae]; 0.0028 mM for dUMP DNA (pH 7.5, recombinant wild-type enzyme) [Vibrio cholerae]
kcat: 154 s-1 for dUMP DNA (pH 7.5, recombinant mutant V90R) [Vibrio cholerae]; 174 s-1 for dUMP DNA (pH 7.5, recombinant wild-type enzyme) [Aliivibrio salmonicida]; 293 s-1 for dUMP DNA (pH 7.5, recombinant wild-type enzyme) [Vibrio cholerae]; 821 s-1 for dUMP DNA (pH 7.5, recombinant mutant H194R) [Vibrio cholerae]
Variants: H194R (site-directed mutagenesis, the mutant shows altered kinetics compared to the wild-type enzyme) [Vibrio cholerae]; V90R (site-directed mutagenesis, the mutant shows altered kinetics compared to the wild-type enzyme) [Vibrio cholerae]
Subunits: asUNG structure homology modelling based on the crystal structure of vcUNG from Vibrio cholerae, asUNG possesses typical cold-adapted features compared with vcUNG, overview [Aliivibrio salmonicida]; UNG structure modelling, overview [Vibrio cholerae]
pH optimum: 7.5 (assay at) [Vibrio cholerae, Aliivibrio salmonicida]
Crystal structure: purified recombinant His-tagged enzyme, hanging drop vapour diffusion, mixing of 0.001 ml of protein solution containing 15 mg/ml protein in 50 mM Tris-HCl, pH 7.5, and 5 mM 2-mercaptoethanol, with 0.001 ml of reservoir solution containing 50 mM Na MES, pH 6.0, and 28% w/v PEG 3350, equilibration against a reservoir containing 1.0 ml precipitant solution, room temperature, 1 week, X-ray diffraction structure determination and analysis at 1.5 A resolution, modelling [Vibrio cholerae]
Cloning: vcUNG, expression of His-tagged enzyme in Escherichia coli strain BL21(DE3) [Vibrio cholerae]
Purification: recombinant His-tagged enzyme from Escherichia coli strain BL21(DE3) by nickel affinity chromatography and gel filtration [Vibrio cholerae]
Names used: the enzyme belongs to the uracil DNA glycosylase family [Vibrio cholerae, Aliivibrio salmonicida]; UNG [Vibrio cholerae, Aliivibrio salmonicida]; uracil-DNA N-glycosylase [Vibrio cholerae, Aliivibrio salmonicida]

Aziz, M.A.; Schupp, J.E.; Kinsella, T.J. Modulation of the activity of methyl binding domain protein 4 (MBD4/MED1) while processing iododeoxyuridine generated DNA mispairs (2009), Cancer Biol. Ther., 8, 1156-1163.
Organisms: Homo sapiens
Natural substrates and products: uracil DNA glycosylase does not show any activity on G:IU, i.e. iodouridine, or A:IU mispairs
Names used: UDG; uracil DNA glycosylase

Ma, K.W.; Au, S.W.; Waye, M.M. Over-expression of SUMO-1 induces the up-regulation of heterogeneous nuclear ribonucleoprotein A2/B1 isoform B1 (hnRNP A2/B1 isoform B1) and uracil DNA glycosylase (UDG) in HepG2 cells (2009), Cell Biochem. Funct., 27, 228-237.
Organisms: Homo sapiens
Expression: up-regulated (UDG expression is upregulated 1.75fold in SUMO-1 overexpressing HepG2 cells, SUMO-1 is involved in protein sumoylation)
Localisation: nucleus
Source tissue: Hep-G2 cell; liver
Names used: UDG; uracil DNA glycosylase

Guo, Y.; Bandaru, V.; Jaruga, P.; Zhao, X.; Burrows, C.J.; Iwai, S.; Dizdaroglu, M.; Bond, J.P.; Wallace, S.S. The oxidative DNA glycosylases of Mycobacterium tuberculosis exhibit different substrate preferences from their Escherichia coli counterparts (2010), DNA Repair, 9, 177-190.
Organisms: Mycobacterium tuberculosis, Mycobacterium tuberculosis H37Rv
Protein: genes Rv2464c and Rv3297, encoding MtuNei1 and MtuNei2 [Mycobacterium tuberculosis, Mycobacterium tuberculosis H37Rv]
Natural substrates and products: MtuNei1 recognizes oxidized pyrimidines on both double-stranded and single-stranded DNA and exhibits uracil DNA glycosylase activity. MtuNei2 and MtuNei1 can prevent G to T transversions probably by removing oxidized guanine products, such as Sp and urea [Mycobacterium tuberculosis, Mycobacterium tuberculosis H37Rv]
Substrates and products: MtuNei1 recognizes oxidized pyrimidines on both double-stranded and single-stranded DNA and exhibits uracil DNA glycosylase activity. MtuNei1 excises thymine glycol and strongly prefers the 5R isomers. GC/MS analysis of products released by MtuNei1, overview. Substrates are oligonucleotides with 7,8-dihydro-8-oxoguanine, thymine glycol, 5,6-dihydrouracil, 5,6-dihydrothymine, 5-hydroxyuracil, 5-hydroxycytosine, uracil, and furan [Mycobacterium tuberculosis, Mycobacterium tuberculosis H37Rv]
Activators (+): the interaction between Lhr and MtuNei2 may be crucial for recruiting MtuNei2 onto damaged DNA and stimulating the activity of MtuNei2 during DNA repair [Mycobacterium tuberculosis]
KM: kinetics of MtuNei1 with diverse substrates, overview [Mycobacterium tuberculosis]
Variants: nei nth double mutants exhibit an elevated spontaneous mutation frequency. Spontaneous mutations observed in the double mutant are solely from C to T transitions due to the inability to repair oxidized cytosines, which can be efficiently prevented by MtuNei1 and MtuNei2 [Mycobacterium tuberculosis]
Subunits: x * 28500, recombinant enzyme, SDS-PAGE [Mycobacterium tuberculosis]
Molecular weight: 28500 Da (x * 28500, recombinant enzyme, SDS-PAGE) [Mycobacterium tuberculosis]
pH optimum: 8 (assay at) [Mycobacterium tuberculosis]
Temperature optimum: 37 °C (assay at) [Mycobacterium tuberculosis]
Cloning: genes Rv2464c and Rv3297, expression of His-tagged enzymes from a bicistronic vector in Escherichia coli [Mycobacterium tuberculosis]
Purification: recombinant His-tagged enzymes from Escherichia coli by nickel affinity chromatograpyh [Mycobacterium tuberculosis]
Names used: endonuclease VIII [Mycobacterium tuberculosis]; MtuNei1 [Mycobacterium tuberculosis]; UDG [Mycobacterium tuberculosis]; uracil DNA glycosylase [Mycobacterium tuberculosis]